Reaction catalysed:
- tRNA(Met) + L-methionine + ATP = L-methionyl-tRNA(Met) + AMP + diphosphate
Rhea reactions: tRNA(Met) + L-methionine + ATP = L-methionyl-tRNA(Met) + AMP + diphosphate (RHEA:13481)
Cofactors recorded on its proteins: Zn(2+) (430), Mg(2+) (1)

Swiss-Prot proteins (500 in 490 organisms):
- Acanthamoeba polyphaga mimivirus (APMV): MARS (Q5UR82)
- Acaryochloris marina (strain MBIC 11017): metG1 (A8ZQ66)
- Acidithiobacillus ferrooxidans (strain ATCC 23270 / DSM 14882 / CIP 104768 / NCIMB 8455) (Ferrobacillus ferrooxidans (strain ATCC 23270)): metG (B7J7Y5)
- Acidithiobacillus ferrooxidans (strain ATCC 53993 / BNL-5-31) (Leptospirillum ferrooxidans (ATCC 53993)): metG (B5ENA8)
- Acidovorax ebreus (strain TPSY) (Diaphorobacter sp. (strain TPSY)): metG (B9MEX0)
- Acidovorax sp. (strain JS42): metG (A1WBH1)
- Acinetobacter baylyi (strain ATCC 33305 / BD413 / ADP1): metG (Q6FE36)
- Actinobacillus pleuropneumoniae serotype 3 (strain JL03): metG (B0BTA2)
- Actinobacillus pleuropneumoniae serotype 5b (strain L20): metG (A3MZ70)
- Actinobacillus pleuropneumoniae serotype 7 (strain AP76): metG (B3H0J7)
- Actinobacillus succinogenes (strain ATCC 55618 / DSM 22257 / CCUG 43843 / 130Z): metG (A6VQD5)
- Aeromonas hydrophila subsp. hydrophila (strain ATCC 7966 / DSM 30187 / BCRC 13018 / CCUG 14551 / JCM 1027 / KCTC 2358 / NCIMB 9240 / NCTC 8049): metG (A0KKF6)
- Aeropyrum pernix (strain ATCC 700893 / DSM 11879 / JCM 9820 / NBRC 100138 / K1): metG (Q9YCY3)
- Agrobacterium fabrum (strain C58 / ATCC 33970) (Agrobacterium tumefaciens (strain C58)): metG (Q8UFA2)
- Albidiferax ferrireducens (strain ATCC BAA-621 / DSM 15236 / T118) (Rhodoferax ferrireducens): metG (Q21TB9)
- Alcanivorax borkumensis (strain ATCC 700651 / DSM 11573 / NCIMB 13689 / SK2): metG (Q0VP51)
- Aliivibrio fischeri (strain ATCC 700601 / ES114) (Vibrio fischeri): metG (Q5E3Z7)
- Aliivibrio fischeri (strain MJ11) (Vibrio fischeri): metG (B5FG53)
- Aliivibrio salmonicida (strain LFI1238) (Vibrio salmonicida (strain LFI1238)): metG (B6EIY5)
- Alkalilimnicola ehrlichii (strain ATCC BAA-1101 / DSM 17681 / MLHE-1): metG (Q0AAG6)
- Alkaliphilus oremlandii (strain OhILAs) (Clostridium oremlandii (strain OhILAs)): metG1 (A8MG12)
- Aquifex aeolicus (strain VF5): metG (O67298)
- Arabidopsis thaliana (Mouse-ear cress): At4g13780 (Q9SVN5), OVA1 (Q9M2T9)
- Archaeoglobus fulgidus (strain ATCC 49558 / DSM 4304 / JCM 9628 / NBRC 100126 / VC-16): metG (O28819)
- Aromatoleum aromaticum (strain DSM 19018 / LMG 30748 / EbN1) (Azoarcus sp. (strain EbN1)): metG (Q5P239)
- Azoarcus olearius: metG (A1KAG3)
- Azotobacter vinelandii (strain DJ / ATCC BAA-1303): metG (C1DEF4)
- Bacillus anthracis: metG1 (Q81W03), metG2 (Q81XF9)
- Bacillus anthracis (strain A0248): metG (C3P025)
- Bacillus anthracis (strain CDC 684 / NRRL 3495): metG (C3LD96)
- Bacillus cereus (strain 03BB102): metG (C1EYD5)
- Bacillus cereus (strain AH187): metG (B7HVW2)
- Bacillus cereus (strain AH820): metG (B7JEJ3)
- Bacillus cereus (strain ATCC 10987 / NRS 248): metG1 (Q72Y44)
- Bacillus cereus (strain ATCC 14579 / DSM 31 / CCUG 7414 / JCM 2152 / NBRC 15305 / NCIMB 9373 / NCTC 2599 / NRRL B-3711): metG1 (Q81JA8), metG2 (Q815U6)
- Bacillus cereus (strain B4264): metG (B7HD62)
- Bacillus cereus (strain G9842): metG (B7INU9)
- Bacillus cereus (strain Q1): metG (B9J4E0)
- Bacillus mycoides (strain KBAB4) (Bacillus weihenstephanensis): metG (A9VP41)
- Bacillus subtilis (strain 168): metG (P37465)
- Bacillus thuringiensis (strain Al Hakam): metG1 (A0RKM3)
- Bacillus thuringiensis subsp. konkukian (strain 97-27): metG1 (Q6HBM0)
- Bacteroides fragilis (strain ATCC 25285 / DSM 2151 / CCUG 4856 / JCM 11019 / LMG 10263 / NCTC 9343 / Onslow / VPI 2553 / EN-2): metG (Q5L7I8)
- Bacteroides fragilis (strain YCH46): metG (Q64MP7)
- Bacteroides thetaiotaomicron (strain ATCC 29148 / DSM 2079 / JCM 5827 / CCUG 10774 / NCTC 10582 / VPI-5482 / E50): metG (Q8A3M1)
- Baumannia cicadellinicola subsp. Homalodisca coagulata: metG (Q1LT75)
- Bdellovibrio bacteriovorus (strain ATCC 15356 / DSM 50701 / NCIMB 9529 / HD100): metG (Q6MMA3)
- Beutenbergia cavernae (strain ATCC BAA-8 / DSM 12333 / CCUG 43141 / JCM 11478 / NBRC 16432 / NCIMB 13614 / HKI 0122): metG (C5C046)
- Bifidobacterium adolescentis (strain ATCC 15703 / DSM 20083 / NCTC 11814 / E194a): metG (A1A3N3)
- Bifidobacterium animalis subsp. lactis (strain AD011): metG (B8DT48)
- Bifidobacterium longum (strain NCC 2705): metG (P59076)
- Bifidobacterium longum subsp. infantis (strain ATCC 15697 / DSM 20088 / JCM 1222 / NCTC 11817 / S12): metG (B7GP85)
- Blochmanniella floridana: metG (Q7VRX4)
- Blochmanniella pennsylvanica (strain BPEN): metG (Q492J8)
- Bordetella avium (strain 197N): metG (Q2KYS4)
- Bordetella bronchiseptica (strain ATCC BAA-588 / NCTC 13252 / RB50) (Alcaligenes bronchisepticus): metG (Q7WP45)
- Bordetella parapertussis (strain 12822 / ATCC BAA-587 / NCTC 13253): metG (Q7W1D8)
- Bordetella pertussis (strain Tohama I / ATCC BAA-589 / NCTC 13251): metG (Q7W0F7)
- Borrelia duttonii (strain Ly): metG (B5RME0)
- Borrelia garinii subsp. bavariensis (strain ATCC BAA-2496 / DSM 23469 / PBi) (Borreliella bavariensis): metG (Q660T5)
- Borrelia hermsii (strain HS1 / DAH): metG (B2S0T6)
- Borrelia recurrentis (strain A1): metG (B5RPT6)
- Borrelia turicatae (strain 91E135): metG (A1R019)
- Borreliella afzelii (strain PKo) (Borrelia afzelii): metG (Q0SMS1)
- Borreliella burgdorferi (strain ATCC 35210 / DSM 4680 / CIP 102532 / B31) (Borrelia burgdorferi): metG (Q44951)
- Borreliella burgdorferi (strain ZS7) (Borrelia burgdorferi): metG (B7J2F0)
- Bos taurus (Bovine): MARS1 (Q2T9L8), MARS2 (A6H7E1)
- Brucella melitensis biotype 1 (strain ATCC 23456 / CCUG 17765 / NCTC 10094 / 16M): metG (Q8YH17)
- Brucella suis biovar 1 (strain 1330): metG (P59078)
- Buchnera aphidicola subsp. Acyrthosiphon pisum (strain 5A): metG (B8D8R1)
- Buchnera aphidicola subsp. Acyrthosiphon pisum (strain APS) (Acyrthosiphon pisum symbiotic bacterium): metG (P57210)
- Buchnera aphidicola subsp. Acyrthosiphon pisum (strain Tuc7): metG (B8D715)
- Buchnera aphidicola subsp. Baizongia pistaciae (strain Bp): metG (Q89AX4)
- Buchnera aphidicola subsp. Schizaphis graminum (strain Sg): metG (Q9ZHD7)
- Burkholderia ambifaria (strain ATCC BAA-244 / DSM 16087 / CCUG 44356 / LMG 19182 / AMMD) (Burkholderia cepacia (strain AMMD)): metG (Q0BCT3)
- Burkholderia ambifaria (strain MC40-6): metG (B1YUT2)
- Burkholderia cenocepacia (strain ATCC BAA-245 / DSM 16553 / LMG 16656 / NCTC 13227 / J2315 / CF5610) (Burkholderia cepacia (strain J2315)): metG (B4E8E0)
- Burkholderia cenocepacia (strain HI2424): metG (A0K9L0)
- Burkholderia lata (strain ATCC 17760 / DSM 23089 / LMG 22485 / NCIMB 9086 / R18194 / 383): metG (Q39DV4)
- Burkholderia mallei (strain ATCC 23344): metG (Q62LE0)
- Burkholderia mallei (strain NCTC 10229): metG (A2SAF7)
- Burkholderia mallei (strain NCTC 10247): metG (A3MLM5)
- Burkholderia mallei (strain SAVP1): metG (A1V5W0)
- Burkholderia multivorans (strain ATCC 17616 / 249): metG (A9AHJ8)
- Burkholderia orbicola (strain AU 1054): metG (Q1BUH6)
- Burkholderia orbicola (strain MC0-3): metG (B1JWS3)
- Burkholderia pseudomallei (strain 1106a): metG (A3NSL6)
- Burkholderia pseudomallei (strain 1710b): metG (Q3JUY1)
- Burkholderia pseudomallei (strain 668): metG (A3N6Y1)
- Burkholderia pseudomallei (strain K96243): metG (Q63W90)
- Burkholderia thailandensis (strain ATCC 700388 / DSM 13276 / CCUG 48851 / CIP 106301 / E264): metG (Q2T087)
- Burkholderia vietnamiensis (strain G4 / LMG 22486) (Burkholderia cepacia (strain R1808)): metG (A4JGW6)
- Caenorhabditis elegans: mars-1 (Q20970)
- Caldanaerobacter subterraneus subsp. tengcongensis (strain DSM 15242 / JCM 11007 / NBRC 100824 / MB4) (Thermoanaerobacter tengcongensis): metG (Q8RDD1)
- Caldivirga maquilingensis (strain ATCC 700844 / DSM 13496 / JCM 10307 / IC-167): metG (A8MA54)
- Campylobacter jejuni subsp. jejuni serotype O:2 (strain ATCC 700819 / NCTC 11168): metG (Q9PP85)
- Candida albicans (Yeast): MSM1 (O74634)
- Caulobacter sp. (strain K31): metG (B0T3J0)
- Caulobacter vibrioides (strain ATCC 19089 / CIP 103742 / CB 15) (Caulobacter crescentus): metG (Q9A884)
- Caulobacter vibrioides (strain NA1000 / CB15N) (Caulobacter crescentus): metG (B8H5U4)
- Cereibacter sphaeroides (strain ATCC 17023 / DSM 158 / JCM 6121 / CCUG 31486 / LMG 2827 / NBRC 12203 / NCIMB 8253 / ATH 2.4.1.) (Rhodobacter sphaeroides): metG (Q3J0T3)
- Cereibacter sphaeroides (strain ATCC 17025 / ATH 2.4.3) (Rhodobacter sphaeroides): metG (A4WV24)
- Cereibacter sphaeroides (strain ATCC 17029 / ATH 2.4.9) (Rhodobacter sphaeroides): metG (A3PLG8)
- Cereibacter sphaeroides (strain KD131 / KCTC 12085) (Rhodobacter sphaeroides): metG (B9KKH3)
- Chlamydia abortus (strain DSM 27085 / S26/3) (Chlamydophila abortus): metG (Q5L5M3)
- Chlamydia caviae (strain ATCC VR-813 / DSM 19441 / 03DC25 / GPIC) (Chlamydophila caviae): metG (Q822N0)
- Chlamydia felis (strain Fe/C-56) (Chlamydophila felis): metG (Q255A6)
- Chlamydia muridarum (strain MoPn / Nigg): metG (Q9PL07)
- Chlamydia pneumoniae (Chlamydophila pneumoniae): metG (Q9Z959)
- Chlamydia trachomatis serovar A (strain ATCC VR-571B / DSM 19440 / HAR-13): metG (Q3KMZ0)
- Chlamydia trachomatis serovar D (strain ATCC VR-885 / DSM 19411 / UW-3/Cx): metG (O84035)
- Chlamydia trachomatis serovar L2 (strain ATCC VR-902B / DSM 19102 / 434/Bu): metG (B0B9D9)
- Chlamydia trachomatis serovar L2b (strain UCH-1/proctitis): metG (B0BB18)
- Chlorobaculum tepidum (strain ATCC 49652 / DSM 12025 / NBRC 103806 / TLS) (Chlorobium tepidum): metG (P59077)
- Chlorobium chlorochromatii (strain CaD3): metG (Q3AQR4)
- Chlorobium limicola (strain DSM 245 / NBRC 103803 / 6330): metG (B3ECI3)
- Chlorobium luteolum (strain DSM 273 / BCRC 81028 / 2530) (Pelodictyon luteolum): metG (Q3B3N3)
- Chlorobium phaeobacteroides (strain DSM 266 / SMG 266 / 2430): metG (A1BF81)
- Chlorobium phaeovibrioides (strain DSM 265 / 1930) (Prosthecochloris vibrioformis (strain DSM 265)): metG (A4SE77)
- Chloroflexus aggregans (strain MD-66 / DSM 9485): metG (B8G6F7)
- Chloroflexus aurantiacus (strain ATCC 29364 / DSM 637 / Y-400-fl): metG (B9LDY3)
- Chloroflexus aurantiacus (strain ATCC 29366 / DSM 635 / J-10-fl): metG (A9WKM1)
- Chloroherpeton thalassium (strain ATCC 35110 / GB-78): metG (B3QT85)
- Christiangramia forsetii (strain DSM 17595 / CGMCC 1.15422 / KT0803) (Gramella forsetii): metG (A0M5Z9)
- Chromobacterium violaceum (strain ATCC 12472 / DSM 30191 / JCM 1249 / CCUG 213 / NBRC 12614 / NCIMB 9131 / NCTC 9757 / MK): metG (Q7NYR7)
- Chromohalobacter israelensis (strain ATCC BAA-138 / DSM 3043 / CIP 106854 / NCIMB 13768 / 1H11) (Chromohalobacter salexigens): metG (Q1QVN7)
- Citrobacter koseri (strain ATCC BAA-895 / CDC 4225-83 / SGSC4696): metG (A8AEB2)
- Clostridium acetobutylicum (strain ATCC 824 / DSM 792 / JCM 1419 / IAM 19013 / LMG 5710 / NBRC 13948 / NRRL B-527 / VKM B-1787 / 2291 / W): metG (Q97EW5)
- Clostridium perfringens (strain 13 / Type A): metG (Q8XHG1)
- Clostridium tetani (strain Massachusetts / E88): metG (Q899D9)
- Colwellia psychrerythraea (strain 34H / ATCC BAA-681) (Vibrio psychroerythus): metG (Q480H5)
- Corynebacterium diphtheriae (strain ATCC 700971 / NCTC 13129 / Biotype gravis): metG (Q6NIA5)
- Corynebacterium efficiens (strain DSM 44549 / YS-314 / AJ 12310 / JCM 11189 / NBRC 100395): metG (Q8FR00)
- Corynebacterium glutamicum (strain ATCC 13032 / DSM 20300 / JCM 1318 / BCRC 11384 / CCUG 27702 / LMG 3730 / NBRC 12168 / NCIMB 10025 / NRRL B-2784 / 534): metG (Q8NRZ4)
- Corynebacterium glutamicum (strain R): metG (A4QCN5)
- Corynebacterium jeikeium (strain K411): metG (Q4JU18)
- Corynebacterium kroppenstedtii (strain DSM 44385 / JCM 11950 / CIP 105744 / CCUG 35717): metG (C4LHI6)
- Corynebacterium urealyticum (strain ATCC 43042 / DSM 7109): metG (B1VFI1)
- Coxiella burnetii (strain CbuG_Q212) (Coxiella burnetii (strain Q212)): metG (B6J3N7)
- Coxiella burnetii (strain CbuK_Q154) (Coxiella burnetii (strain Q154)): metG (B6J4V8)
- Coxiella burnetii (strain Dugway 5J108-111): metG (A9KDF8)
- Coxiella burnetii (strain RSA 331 / Henzerling II): metG (A9NA60)
- Coxiella burnetii (strain RSA 493 / Nine Mile phase I): metG (Q83B24)
- Cricetulus griseus (Chinese hamster) (Cricetulus barabensis griseus): Mars1 (A0A9J7F5X6)
- Cronobacter sakazakii (strain ATCC BAA-894) (Enterobacter sakazakii): metG (A7MHL3)
- Cupriavidus metallidurans (strain ATCC 43123 / DSM 2839 / NBRC 102507 / CH34) (Ralstonia metallidurans): metG (Q1LJN4)
- Cupriavidus necator (strain ATCC 17699 / DSM 428 / KCTC 22496 / NCIMB 10442 / H16 / Stanier 337) (Ralstonia eutropha): metG (Q0K7K0)
- Cupriavidus pinatubonensis (strain JMP 134 / LMG 1197) (Cupriavidus necator (strain JMP 134)): metG (Q474X7)
- Cupriavidus taiwanensis (strain DSM 17343 / BCRC 17206 / CCUG 44338 / CIP 107171 / LMG 19424 / R1) (Ralstonia taiwanensis (strain LMG 19424)): metG (B3R678)
- Cutibacterium acnes (strain DSM 16379 / KPA171202) (Propionibacterium acnes): metG (Q6A707)
- Cytophaga hutchinsonii (strain ATCC 33406 / DSM 1761 / CIP 103989 / NBRC 15051 / NCIMB 9469 / D465): metG (Q11RM3)
- Dechloromonas aromatica (strain RCB): metG (Q47IK0)
- Dehalococcoides mccartyi (strain ATCC BAA-2100 / JCM 16839 / KCTC 5957 / BAV1): metG (A5FS74)
- Dehalococcoides mccartyi (strain ATCC BAA-2266 / KCTC 15142 / 195) (Dehalococcoides ethenogenes (strain 195)): metG (Q3Z9G6)
- Dehalococcoides mccartyi (strain CBDB1): metG (Q3ZZB2)
- Deinococcus radiodurans (strain ATCC 13939 / DSM 20539 / JCM 16871 / CCUG 27074 / LMG 4051 / NBRC 15346 / NCIMB 9279 / VKM B-1422 / R1): metG (Q9RUF3)
- Dichelobacter nodosus (strain VCS1703A): metG (A5EY62)
- Dictyostelium discoideum (Social amoeba): metS (Q54X95), mmetS (Q54MZ8)
- Dinoroseobacter shibae (strain DSM 16493 / NCIMB 14021 / DFL 12): metG (A8LIJ9)
- Drosophila melanogaster (Fruit fly): MetRS-m (Q9VFL5)
- Ectopseudomonas mendocina (strain ymp) (Pseudomonas mendocina): metG (A4XS54)
- Encephalitozoon cuniculi (strain GB-M1) (Microsporidian parasite): ECU11_0890 (Q8SQW5)
- Enterobacter sp. (strain 638): metG (A4WCF6)
- Enterococcus faecalis (strain ATCC 700802 / V583): metG (Q837B3)
- Erwinia tasmaniensis (strain DSM 17950 / CFBP 7177 / CIP 109463 / NCPPB 4357 / Et1/99): metG (B2VIF6)
- Escherichia coli (strain 55989 / EAEC): metG (B7L9Y6)
- Escherichia coli (strain ATCC 8739 / DSM 1576 / NBRC 3972 / NCIMB 8545 / WDCM 00012 / Crooks): metG (B1IYW7)
- Escherichia coli (strain K12 / DH10B): metG (B1X7K4)
- Escherichia coli (strain K12 / MC4100 / BW2952): metG (C4ZSJ8)
- Escherichia coli (strain K12): metG (P00959)
- Escherichia coli (strain SE11): metG (B6HYV5)
- Escherichia coli (strain SMS-3-5 / SECEC): metG (B1LN54)
- Escherichia coli (strain UTI89 / UPEC): metG (Q1R9V8)
- Escherichia coli O127:H6 (strain E2348/69 / EPEC): metG (B7UFD1)
- Escherichia coli O139:H28 (strain E24377A / ETEC): metG (A7ZNT3)
- Escherichia coli O157:H7: metG (Q8X7E7)
- Escherichia coli O157:H7 (strain EC4115 / EHEC): metG (B5YV64)
- Escherichia coli O17:K52:H18 (strain UMN026 / ExPEC): metG (B7NCE4)
- Escherichia coli O1:K1 / APEC: metG (A1ACX8)
- Escherichia coli O45:K1 (strain S88 / ExPEC): metG (B7MEG9)
- Escherichia coli O6:H1 (strain CFT073 / ATCC 700928 / UPEC): metG (Q8FFX8)
- Escherichia coli O6:K15:H31 (strain 536 / UPEC): metG (Q0TFX8)
- Escherichia coli O7:K1 (strain IAI39 / ExPEC): metG (B7NPL8)
- Escherichia coli O8 (strain IAI1): metG (B7M4V9)
- Escherichia coli O81 (strain ED1a): metG (B7MX36)
- Escherichia coli O9:H4 (strain HS): metG (A8A1X8)
- Escherichia fergusonii (strain ATCC 35469 / DSM 13698 / CCUG 18766 / IAM 14443 / JCM 21226 / LMG 7866 / NBRC 102419 / NCTC 12128 / CDC 0568-73): metG (B7LV75)
- Flavobacterium johnsoniae (strain ATCC 17061 / DSM 2064 / JCM 8514 / BCRC 14874 / CCUG 350202 / NBRC 14942 / NCIMB 11054 / UW101) (Cytophaga johnsonae): metG (A5FLM7)
- Flavobacterium psychrophilum (strain ATCC 49511 / DSM 21280 / CIP 103535 / JIP02/86): metG (A6GVQ2)
- Francisella tularensis subsp. holarctica (strain FTNF002-00 / FTA): metG (A7NAE2)
- Francisella tularensis subsp. holarctica (strain LVS): metG (Q2A4Y6)
- Francisella tularensis subsp. holarctica (strain OSU18): metG (Q0BNA8)
- Francisella tularensis subsp. novicida (strain ATCC 15482 / CCUG 33449 / U112): metG (A0Q556)
- Francisella tularensis subsp. tularensis (strain FSC 198): metG (Q14GV0)
- Francisella tularensis subsp. tularensis (strain SCHU S4 / Schu 4): metG (Q5NFE7)
- Francisella tularensis subsp. tularensis (strain WY96-3418): metG (A4IXI6)
- Fusobacterium nucleatum subsp. nucleatum (strain ATCC 25586 / DSM 15643 / BCRC 10681 / CIP 101130 / JCM 8532 / KCTC 2640 / LMG 13131 / VPI 4355): metG (Q8RE57)
- Geobacillus stearothermophilus (Bacillus stearothermophilus): metG (P23920)
- Glaesserella parasuis serovar 5 (strain SH0165) (Haemophilus parasuis): metG (B8F3E3)
- Haemophilus ducreyi (strain 35000HP / ATCC 700724): metG (Q7VMC9)
- Haemophilus influenzae (strain 86-028NP): metG (Q4QJZ5)
- Haemophilus influenzae (strain ATCC 51907 / DSM 11121 / KW20 / Rd): metG (P43828)
- Haemophilus influenzae (strain PittEE): metG (A5UBS8)
- Haemophilus influenzae (strain PittGG): metG (A5UF42)
- Hahella chejuensis (strain KCTC 2396): metG (Q2SKU2)
- Halalkalibacterium halodurans (strain ATCC BAA-125 / DSM 18197 / FERM 7344 / JCM 9153 / C-125) (Bacillus halodurans): metG (Q9KGK8)
- Haloarcula marismortui (strain ATCC 43049 / DSM 3752 / JCM 8966 / VKM B-1809) (Halobacterium marismortui): metG (Q5V1B3)
- Halobacterium salinarum (strain ATCC 700922 / JCM 11081 / NRC-1) (Halobacterium halobium): metG (Q9HSA4)
- Haloquadratum walsbyi (strain DSM 16790 / HBSQ001): metG (Q18JV4)
- Halorhodospira halophila (strain DSM 244 / SL1) (Ectothiorhodospira halophila (strain DSM 244 / SL1)): metG (A1WUY7)
- Halothermothrix orenii (strain H 168 / OCM 544 / DSM 9562): metG (B8D274)
- Hamiltonella defensa subsp. Acyrthosiphon pisum (strain 5AT): metG (C4K759)
- Helicobacter pylori (strain ATCC 700392 / 26695) (Campylobacter pylori): metG (P56127)
- Helicobacter pylori (strain J99 / ATCC 700824) (Campylobacter pylori J99): metG (Q9ZKG9)
- Herminiimonas arsenicoxydans: metG (A4G3S6)
- Histophilus somni (strain 129Pt) (Haemophilus somnus): metG (Q0I3W7)
- Histophilus somni (strain 2336) (Haemophilus somnus): metG (B0UV72)
- Homo sapiens (Human): MARS1 (P56192), MARS2 (Q96GW9)
- Hydrogenovibrio crunogenus (strain DSM 25203 / XCL-2) (Thiomicrospira crunogena): metG (Q31GU1)
- Hyperthermus butylicus (strain DSM 5456 / JCM 9403 / PLM1-5): metG (A2BLU2)
- Hyphomonas neptunium (strain ATCC 15444): metG (Q0C161)
- Idiomarina loihiensis (strain ATCC BAA-735 / DSM 15497 / L2-TR): metG (Q5R0G6)
- Ignicoccus hospitalis (strain KIN4/I / DSM 18386 / JCM 14125): metG (A8ABN0)
- Jannaschia sp. (strain CCS1): metG (Q28MK0)
- Janthinobacterium sp. (strain Marseille) (Minibacterium massiliensis): metG (A6SX05)
- Kineococcus radiotolerans (strain ATCC BAA-149 / DSM 14245 / SRS30216): metG (A6W6U1)
- Klebsiella pneumoniae subsp. pneumoniae (strain ATCC 700721 / MGH 78578): metG (A6TBK7)
- Klebsiella variicola (strain 342) (Klebsiella pneumoniae): metG (B5XP89)
- Korarchaeum cryptofilum (strain OPF8): metG (B1L7J9)
- Lactiplantibacillus plantarum (strain ATCC BAA-793 / NCIMB 8826 / WCFS1) (Lactobacillus plantarum): metG (Q88Z97)
- Lactococcus lactis subsp. lactis (strain IL1403) (Streptococcus lactis): metG (Q9CHE0)
- Legionella pneumophila (strain Corby): metG (A5II55)
- Legionella pneumophila (strain Lens): metG (Q5WST1)
- Legionella pneumophila (strain Paris): metG (Q5X105)
- Legionella pneumophila subsp. pneumophila (strain Philadelphia 1 / ATCC 33152 / DSM 7513): metG (Q5ZRJ9)
- Leptospira biflexa serovar Patoc (strain Patoc 1 / ATCC 23582 / Paris): metG (B0SQX5)
- Leptospira biflexa serovar Patoc (strain Patoc 1 / Ames): metG (B0SHA8)
- Leptospira borgpetersenii serovar Hardjo-bovis (strain JB197): metG (Q04Q66)
- Leptospira borgpetersenii serovar Hardjo-bovis (strain L550): metG (Q054R6)

This is EC 6.1.1.10, methionine--tRNA ligase.
Other names: methionine translase; methionyl-transfer ribonucleate synthetase; methionyl-transfer ribonucleic acid synthetase; methionyl-transfer RNA synthetase; methionyl-tRNA synthetase; MetRS
Class: Ligases (EC 6.-.-.-) > Forming carbon-oxygen bonds (EC 6.1.-.-) > Ligases forming aminoacyl-tRNA and related compounds (EC 6.1.1.-)
Comments:
- In those organisms producing N-formylmethionyl-tRNA(fMet) for translation initiation, this enzyme also recognizes the initiator tRNA(fMet) and catalyzes the formation of L-methionyl-tRNA(fMet), the substrate for EC 2.1.2.9. (part 1 of 2)
